CARS2 (Homo sapiens): relations recorded in Comparative Toxicogenomics Database
Gene-to-gene relations here were derived automatically, often by joining two papers through a shared chemical. They need not mean that one gene acts on the other.

CARS2 has its expression controlled by INS [PMID 28628672].
CARS2 is affected by 3-isobutyl-1-methyl-7H-xanthine [PMID 28628672]; Arsenic [PMID 25304211]; Bisphenol B [PMID 34186270]; N(alpha)-methyl-L-tryptophan [PMID 31054353]; Resveratrol [PMID 23557933]; aflatoxin B1 [PMID 30157460]; all-trans-retinoic acid [PMID 33167477]; benzo[a]pyrene [PMID 30157460]; benzo[e]pyrene [PMID 30157460]; bisphenol A [PMID 25047013, 28628672, 31601247]; bisphenol F [PMID 34186270]; dexamethasone [PMID 28628672]; diethylstilbestrol [PMID 36621641]; doxorubicin [PMID 26873546, 29803840]; formaldehyde [PMID 23649840]; fulvestrant [PMID 31601247]; indometacin [PMID 28628672]; ivermectin [PMID 32959892]; lead(0) [PMID 28903495]; lipopolysaccharide [PMID 31059760]; methapyrilene [PMID 30157460]; methyl methanesulfonate [PMID 23649840]; methylmercury chloride [PMID 28001369]; paracetamol [PMID 25704631, 31059760, 33387578]; perfluorooctanoic acid [PMID 26879310].
CARS2 is affected by phenobarbital [PMID 19159669]; sodium arsenite [PMID 28589171, 34032870]; sunitinib [PMID 31533062]; temozolomide [PMID 31758290]; tert-butyl hydroperoxide [PMID 15336504]; valproic acid [PMID 23179753].